Major facilitator superfamily domain-containing protein 2B (gene MFSD2B, UniProt A6NFX1, HMDBP13915); also called hMfsd2b

Organism: Homo sapiens
Specific function: Cation-dependent lipid transporter that specifically mediates export of sphingosine-1-phosphate in red blood cells and platelets (PubMed:29045386). Sphingosine-1-phosphate is a signaling sphingolipid and its export from red blood cells into in the plasma is required for red blood cell morphology (By similarity). Does not transport lysophosphatidylcholine (LPC) (By similarity).

Associated metabolites:
Lysophosphatidylcholine

Gene Ontology:
Biological process: organic substance transport; carbohydrate transport; lipid transport
Cellular component: integral to plasma membrane
Molecular function: symporter activity; sphingolipid transporter activity

References:
PMID 15815621, PMID 18694395, PMID 29045386